Text mining of the figure suggests these Homo sapiens genes: PDK1, PDK2, IRF6, MTOR

Caption: Schematic depiction. Schematic representation of IRF6-mediated PIK3R2 expression modulation of the phosphatidylinositol-3-kinase (PI3K)/protein kinase B (AKT)/mammalian target of rapamycin (mTOR) pathway.
Paper: Candidate tumor suppressor gene IRF6 is involved in human breast cancer pathogenesis via modulating PI3K-regulatory subunit PIK3R2 expression. Hong-Fa Xu, et al. Cancer Manag Res. 2019;11:5557-5572. PMC6594015, F6
Pathway figure: Schematic depiction
